ATL3-ZFYVE27 complex
Homo sapiens, CORUM

Protrudin binds all three human atlastins (atlastin-1, atlastin-2, and atlastin-3) and endoplasmic reticulum-shaping proteins and regulates network formation. The interaction with atlastins required protrudin residues 1-205.

Synonyms: Protrudin-Atlastin3 complex; ATL3-SPG33 complex
Functions: endoplasmic reticulum; vesicle-mediated transport; endoplasmic reticulum tubular network formation; endoplasmic reticulum tubular network maintenance
Disease: The protrudin gene (ZFYVE27) is mutated in a subset of individuals with hereditary spastic paraplegia (HSP), and protrudin is therefore also referred to as spastic paraplegia 33 (SPG33). It is suggested that protrudin contributes to the regulation of ER morphology and function, and that its deregulation by mutation is a causative defect in HSP (PMID:24668814).
Cell line: HeLa cells; HEK293T cells
Purification: coimmunoprecipitation
Reference: PMID 23969831

Subunits (2):
- ATL3 (atlastin GTPase 3): Atlastin-3
- ZFYVE27 (zinc finger FYVE-type containing 27): Protrudin
